*Pentose Phosphate Pathway in Trypanosoma cruzi Dm28c
Subsystem of iIS312_Amastigote, a genome-scale metabolic model of Trypanosoma cruzi Dm28c. It holds 1 reaction and 1 gene.

- ATP C10H12N5O13P3 + Deoxyribose → 2-Deoxy-D-ribose 5-phosphate + ADP C10H12N5O10P2 + H+ in the cytosol. Deoxyribokinase (EC 2.7.1.15), encoded by TCDM_01953. KEGG R02750; MetaNetX MNXR97781. Closed in the default model.